Organism: Homo sapiens
Source: Almen2009, classes

Members (19):
- CDH10, CDH11, CDH12, CDH15, CDH16, CDH17, CDH18, CDH19, CDH2, CDH20, CDH22, CDH24, CDH3, CDH4, CDH5, CDH6, CDH7, CDH8, CDH9

Category: CadherinClassic;StructuralAndAdhesion